PTPRU (Homo sapiens): relations recorded in HumanCyc
The pairs below are inferred automatically from reactions and complexes. Any citations are for those, not for the pair itself.

PTPRU catalyses a step that precedes the step catalysed by SELENOO [PMID 30270044]; TPST1 [PMID 9501187]; TPST2.